The Cathelicidin (Cathelicidin) Family (TC 1.C.33)

Transporter Classification Database family. Class 1: Channels/Pores; subclass 1.C: Pore-Forming Toxins (Proteins and Peptides).

The Cathelicidin family consists of fairly large (90-220 residue) proteins that are produced by various mammals. They consist of a conserved N-terminal propeptide domain of about 100 residues and a variable C-terminal antimicrobial peptide domain (12-100 aas). They are often processed to small (about 18 residue) amphipathic peptides that insert into biological membranes and exert antimicrobial activities against both Gram-negative and Gram-positive bacteria, fungi, protozoans and certain enveloped viruses. Some have a broad range of targets while others have a narrow range.

Protegrins, one group of cathelicidins, are arginine- and cysteine-rich peptides that form β-sheets. At least some of these peptides form weakly anion-selective channels in planar phospholipid bilayers, but they form moderately cation-selective channels in planar lipid membranes that contain bacterial lipopolysaccharide. They induce K+ leakage from liposomes and serve the general function of antimicrobial host defense. Arginyl residues in protegrin-1 (Jang et al., 2008) comlpex the lipid phosphoryl moieties to form the toroidal pores (Jang et al., 2008). These authors suggest that this process initiates peptide aggregation on the membrane surface to cause lateral expansion and micelle formation.

PG-1 causes transmembrane pores of the barrel-stave type in the LPS membrane, thus allowing further translocation of the peptide into the inner membrane of gram-negative bacteria to kill the cells. In comparison, the less cationic mutant cannot fully cross the LPS membrane because of weaker electrostatic attractions, thus causing weaker antimicrobial activities. Therefore, strong electrostatic attraction between the peptide and the membrane surface, ensured by having a sufficient number of Arg residues, is essential for potent antimicrobial activities against gram-negative bacteria (Su et al. 2011).

Peptides of the Cathelicidin family resemble tachyplesins from horseshoe crab hemocytes (TC #1.C.34) and vertebrate and protozoan defensins including peptide channel-formers of the Amoebaporin family (TC #1.C.35). Protegrin monomers form β-hairpin structures in solution and dimers in phopholipid micelles. These latter structures may comprise the building blocks for the channels formed from these peptides.

Tryptophan-rich antimicrobial peptides serve as host innate defense mechanisms in eukaryotes (animals and plants). They are active against Gram-negative and Gram-positive bacteria. Some have been shown to interact strongly with negatively charged phospholipid vesicles where they induce efficient dye release (Wei et al., 2006). Their antimicrobial activities may result from interactions with bacterial membranes. These peptides are derived from eukaryotic proteins or are synthetic. Several have been studied. These include indolicidin (ILPWKWPWWPWRR-NH2). The precursor is indolicidin precursor (cathelicidin-4) (TC #1.C.33.1.2). It can be isolated from the cytoplasmic granules of bovine neutrophils. It is active against bacteria, protozoa, fungi and enveloped viruses such as HIV. Other tryptophan-rich peptides include trituticin, pureA, LfcinB, PW2, Pac525 and Pac525rev (Wei et al., 2006).

Novicidin is an 18-residue cationic antimicrobial peptide derived from ovispirin, a cationic peptide which originated from the ovine cathelicidin SMAP-29. Novicidin, however, has been designed to minimize the cytotoxic properties of SMAP-29 and ovisipirin toward achieving potential therapeutic applications.

Dorosz et al. (2010) presented an analysis of membrane interactions and lipid bilayer penetration of novicidin, using an array of biophysical techniques and biomimetic membrane assemblies, complemented by Monte Carlo (MC) simulations. The data indicate that novicidin interacts minimally with zwitterionic bilayers, accounting for its low hemolytic activity. Negatively charged phosphatidylglycerol, on the other hand, plays a significant role in initiating membrane binding of novicidin, and promotes peptide insertion into the interface between the lipid headgroups and the acyl chains. Insertion into bilayers containing negative phospholipids might explain the enhanced antibacterial properties of novicidin. A combination of electrostatic attraction to the lipid/water interface and penetration into the subsurface lipid headgroup region are determinants of activity.

Novicidin forms toroidal pores at high concentrations leading to fairly extensive membrane lipid disturbance (Bertelsen et al. 2012). Peptide binding may first induce leakage at a critical surface concentration, probably through formation of transient pores or transient disruption of the membrane integrity, followed by more extensive membrane disintegration at higher P/L ratios (Nielsen and Otzen 2010).

Peptides, indolicidin, aurein 1.2, magainin II, cecropin A and LL-37 all cause a general acceleration of essential lipid transport processes without altering the overall structure of the lipid membranes or creating organized pore-like structures (Nielsen et al. 2020). Rapid scrambling of the lipid composition associated with enhanced lipid transport may trigger lethal signaling processes and enhance ion transport.

The generalized reaction catalyzed by protegrins, and possibly by other cathelicidin family members is:

Small molecules (in) Small molecules (out)